Causal activity model. Organism: Homo sapiens.

1. D-xylulokinase activity, enabled by XYLB [PMID 23179721]

Gene products: XYLB

Model: XYLB (HGNC:12839)